ECM34 (SGD:S000001035)
Organism: Saccharomyces cerevisiae S288C
Type: Gene Ontology causal activity model

Annotated activities:
- ECM34 has no recorded biological process [GO_REF:0000015]
- ECM34 has no recorded molecular function [GO_REF:0000015]
Other statements:
- ECM34 (located in cytosol) [PMID 26928762]